Batroxobin
Homo sapiens, Comparative Toxicogenomics Database, MeSH D012103

Batroxobin analog results in increased expression of mRNA:
- DOT1L, HAT1, HDAC3, KDM5B, MECP2, SIN3A (PMID 31271808)

Batroxobin analog results in increased secretion of protein:
- IL10, IL6 (PMID 31271808)

Effects on cell and tissue processes:
- Batroxobin analog promotes the reaction [[IL2 protein results in increased natural killer cell activation] which results in increased natural killer cell mediated cytotoxicity directed against tumor cell target], in Killer Cells, Natural (PMID 31271808)
- Batroxobin analog results in increased natural killer cell mediated cytotoxicity directed against tumor cell target, in Killer Cells, Natural (PMID 31271808)
